Fenofibrate (JP18/USP/INN)
KEGG drug D00565
Also called: Antara (TN); Lipantil (TN); Lipofen (TN); Tricor (TN); Triglide (TN)

[Properties]
  Formula: C20H21ClO4
  Exact mass: 360.1128
  Mol weight: 360.83

[Efficacy]
  Antihyperlipidemic, Triglyceride synthesis inhibitor, Peroxisome proliferator-activated receptor (PPAR) alpha agonist

[Diseases]
  Primary hypercholesterolemia or mixed dyslipidemia
  Hypertriglyceridemia

[Targets]
  NR1C1 (PPARA)

[Pathways of the targets]
  PPAR signaling pathway (hsa03320)
  Adipocytokine signaling pathway (hsa04920)

[Metabolism]
  Enzyme: UGT

[Class]
  Hypolipidemic agent
  DG01946  Hypolipidemic agent
  DG01733  PPAR alpha agonist
  DG01547  Fibrate
  Metabolizing enzyme substrate
  DG02924  UGT substrate

[Products]
  FENOFIBRATE (A-S Medication Solutions), FENOFIBRATE (A-S Medication Solutions), FENOFIBRATE (A-S Medication Solutions), FENOFIBRATE (A-S Medication Solutions), FENOFIBRATE (A-S Medication Solutions), FENOFIBRATE (A-S Medication Solutions), FENOFIBRATE (A-S Medication Solutions), FENOFIBRATE (A-S Medication Solutions), FENOFIBRATE (A-S Medication Solutions), FENOFIBRATE (A-S Medication Solutions), FENOFIBRATE (A-S Medication Solutions), FENOFIBRATE (A-S Medication Solutions), FENOFIBRATE (A-S Medication Solutions), FENOFIBRATE (A-S Medication Solutions), FENOFIBRATE (A-S Medication Solutions), FENOFIBRATE (A-S Medication Solutions), FENOFIBRATE (A-S Medication Solutions), FENOFIBRATE (ANI Pharmaceuticals), FENOFIBRATE (ANI Pharmaceuticals), FENOFIBRATE (Ajanta Pharma USA), FENOFIBRATE (Ajanta Pharma USA), FENOFIBRATE (Alembic Pharmaceuticals Limited), FENOFIBRATE (Alembic Pharmaceuticals Limited), FENOFIBRATE (Alembic Pharmaceuticals Limited), FENOFIBRATE (Alembic Pharmaceuticals Limited), FENOFIBRATE (Alembic Pharmaceuticals), FENOFIBRATE (Alembic Pharmaceuticals), FENOFIBRATE (Alembic Pharmaceuticals), FENOFIBRATE (Alembic Pharmaceuticals), FENOFIBRATE (Alembic Pharmaceuticals), FENOFIBRATE (American Health Packaging), FENOFIBRATE (American Health Packaging), FENOFIBRATE (American Health Packaging), FENOFIBRATE (Amneal Pharmaceuticals NY LLC), FENOFIBRATE (Amneal Pharmaceuticals NY LLC), FENOFIBRATE (Amneal Pharmaceuticals NY LLC), FENOFIBRATE (Amneal Pharmaceuticals of New York LLC), FENOFIBRATE (Apotex Corp.), FENOFIBRATE (Aurobindo Pharma Limited), FENOFIBRATE (Aurobindo Pharma Limited), FENOFIBRATE (Aurobindo Pharma Limited), FENOFIBRATE (AvKARE), FENOFIBRATE (AvKARE), FENOFIBRATE (AvKARE), FENOFIBRATE (AvPAK), FENOFIBRATE (AvPAK), FENOFIBRATE (Bostal LLC), FENOFIBRATE (Bostal LLC), FENOFIBRATE (Bostal LLC), FENOFIBRATE (Bryant Ranch Prepack), FENOFIBRATE (Bryant Ranch Prepack), FENOFIBRATE (Bryant Ranch Prepack), FENOFIBRATE (Bryant Ranch Prepack), FENOFIBRATE (Bryant Ranch Prepack), FENOFIBRATE (Bryant Ranch Prepack), FENOFIBRATE (Bryant Ranch Prepack), FENOFIBRATE (Bryant Ranch Prepack), FENOFIBRATE (Bryant Ranch Prepack), FENOFIBRATE (Bryant Ranch Prepack), FENOFIBRATE (Bryant Ranch Prepack), FENOFIBRATE (Bryant Ranch Prepack), FENOFIBRATE (Bryant Ranch Prepack), FENOFIBRATE (Bryant Ranch Prepack), FENOFIBRATE (Bryant Ranch Prepack), FENOFIBRATE (Bryant Ranch Prepack), FENOFIBRATE (Camber Pharmaceuticals), FENOFIBRATE (Chartwell RX), FENOFIBRATE (Chartwell RX), FENOFIBRATE (Cipla USA Inc.,), FENOFIBRATE (Cipla USA), FENOFIBRATE (Coupler LLC), FENOFIBRATE (Creekwood Pharmaceuticals LLC), FENOFIBRATE (Dr. Reddy's Laboratories Limited), FENOFIBRATE (Dr. Reddy's Laboratories), FENOFIBRATE (Glenmark Pharmaceuticals), FENOFIBRATE (Golden State Medical Supply), FENOFIBRATE (Golden State Medical Supply), FENOFIBRATE (Laurus Labs Limited), FENOFIBRATE (Laurus Labs Limited), FENOFIBRATE (Leading Pharma), FENOFIBRATE (Leading Pharma), FENOFIBRATE (Lifestar Pharma LLC), FENOFIBRATE (Lupin Pharmaceuticals), FENOFIBRATE (Lupin Pharmaceuticals), FENOFIBRATE (Lupin Pharmaceuticals), FENOFIBRATE (Macleods Pharmaceuticals Limited), FENOFIBRATE (Major Pharmaceuticals), FENOFIBRATE (Major Pharmaceuticals), FENOFIBRATE (Major Pharmaceuticals), FENOFIBRATE (Mylan Institutional), FENOFIBRATE (Mylan Pharmaceuticals), FENOFIBRATE (Mylan Pharmaceuticals), FENOFIBRATE (NCS HealthCare of KY), FENOFIBRATE (NCS HealthCare of KY), FENOFIBRATE (NorthStar RxLLC), FENOFIBRATE (Northwind Health Company), FENOFIBRATE (Northwind Health Company), FENOFIBRATE (Northwind Health Company), FENOFIBRATE (Northwind Health Company), FENOFIBRATE (Northwind Health Company), FENOFIBRATE (Northwind Health Company), FENOFIBRATE (NuCare Pharmaceuticals), FENOFIBRATE (NuCare Pharmaceuticals), FENOFIBRATE (NuCare Pharmaceuticals), FENOFIBRATE (NuCare Pharmaceuticals), FENOFIBRATE (NuCare Pharmaceuticals), FENOFIBRATE (PD-Rx Pharmaceuticals), FENOFIBRATE (PD-Rx Pharmaceuticals), FENOFIBRATE (Preferred Pharmaceuticals), FENOFIBRATE (Preferred Pharmaceuticals), FENOFIBRATE (Preferred Pharmaceuticals), FENOFIBRATE (Preferred Pharmaceuticals), FENOFIBRATE (Preferred Pharmaceuticals), FENOFIBRATE (Proficient Rx LP), FENOFIBRATE (Proficient Rx LP), FENOFIBRATE (Proficient Rx LP), FENOFIBRATE (QUALLENT PHARMACEUTICALS HEALTH LLC), FENOFIBRATE (Quality Care Products), FENOFIBRATE (REMEDYREPACK), FENOFIBRATE (REMEDYREPACK), FENOFIBRATE (REMEDYREPACK), FENOFIBRATE (Rhodes Pharmaceuticals L.P.), FENOFIBRATE (Rhodes Pharmaceuticals L.P.), FENOFIBRATE (Solco Healthcare US), FENOFIBRATE (St. Mary's Medical Park Pharmacy), FENOFIBRATE (Sun Pharmaceutical Industries), FENOFIBRATE (Sun Pharmaceutical Industries), FENOFIBRATE (Torrent Pharmaceuticals Limited), FENOFIBRATE (Trifluent Pharma LLC), FENOFIBRATE (Westminster Pharmaceuticals)

[Classification]
  Anatomical Therapeutic Chemical (ATC) classification > C CARDIOVASCULAR SYSTEM > C10 LIPID MODIFYING AGENTS > C10A LIPID MODIFYING AGENTS, PLAIN > C10AB Fibrates > C10AB05 Fenofibrate
  USP drug classification > Cardiovascular Agents > Dyslipidemics, Fibric Acid Derivatives > Fenofibrate
  Therapeutic category of drugs in Japan > 2  Agents affecting individual organs > 21  Cardiovascular agents > 218  Hyperlipidemia agents > 2183  Clofibrates
  Drug groups > Hypolipidemic agent > DG01946  Hypolipidemic agent > DG01733  PPAR alpha agonist > DG01547  Fibrate > DG01548  Fenofibrate
  Drug groups > Metabolizing enzyme substrate > DG02924  UGT substrate > DG01548  Fenofibrate
  Drug classes > Cardiovascular agent > DG01946  Hypolipidemic agent
  Target-based classification of drugs > Nuclear receptors > Thyroid hormone like receptors > Peroxisome proliferator-activated receptor (PPAR) > NR1C1 (PPARA)
  Drugs listed in the Japanese Pharmacopoeia > Chemicals
  Drug metabolizing enzymes and transporters [br08309.html] > Drug metabolizing enzymes

[Comment]
  Clofibrate derivative
  Same as: C07586
  Therapeutic category: 2183
  ATC code: C10AB05
  Chemical structure group: DG01548
  Product (DG01548): D00565<JP/US> D08890<US>

[Cross-references]
  CAS: 49562-28-9
  PubChem: 7847631
  ChEBI: 5001
  PDB-CCD: J3O[PDBj]
  LigandBox: D00565
  NIKKAJI: J10.021H
